Relations of Homo sapiens RBMY2EP in Comparative Toxicogenomics Database, through Pathway Commons

RBMY2EP is affected by silicon dioxide [PMID 25895662].